A compound

[Properties]
  Formula: C6H10O3
  Exact mass: 130.0630
  Mol weight: 130.14

[Reactions]
  NADPH + 2-Hydroxycyclohexan-1-one + H+ + Oxygen <=> NADP+ + this compound + H2O (R06622, EC 1.14.13.22)

[Pathways]
  Microbial metabolism in diverse environments (map01120)

This compound is 1-Oxa-2-oxo-3-hydroxycycloheptane.
KEGG compound C12314

[Cross-references]
  CAS: 80816-54-2
  PubChem: 582705
  ChEBI: 31046
  NIKKAJI: J2.781.717C
